Cav1: innate immunity interactions
Curated in InnateDB. Organism: Mus musculus.

- Cav1 physically associates with Pla2g4a (physical association). anti bait coimmunoprecipitation, neuron, brain, PMID 17583757
- Pla2g4a physically associates with Cav1 (physical association). anti bait coimmunoprecipitation, hippocampus, PMID 14561756
- Pla2g4a physically associates with Cav1 (physical association). cosedimentation through density gradient, hippocampus, PMID 14561756